PREX1: innate immunity interactions
Curated in InnateDB. Organism: Homo sapiens.

PREX1 interacts with MTOR (physical association). two hybrid, PMID 17565979; anti tag coimmunoprecipitation, kidney cell line, PMID 17565979; coimmunoprecipitation, epithelial cell, cervical cancer cell line, PMID 17565979; affinity chromatography technology, PMID 17565979
PREX1 interacts with RPTOR (physical association). anti tag coimmunoprecipitation, kidney cell line, PMID 17565979; affinity chromatography technology, PMID 17565979; affinity chromatography technology, PMID 21339740